Caption: Schematic representation of apoptosis or parthanatos cell-death pathways. (A) Schematic representation demonstrating intrinsic and extrinsic pathways of apoptosis. The intrinsic pathway is initiated from within the cell usually in response to cellular signals resulting from DNA damage, hypoxia, or other types of severe cell stress. These signals stimulate proapoptotic proteins (e.g., Bax) in the mitochondrial membrane leading to mitochondrial membrane permeabilization, that allows translocation of cytochrome c from the mitochondrial intermembrane space to the cytosol. Cytochrome c binds the adaptor apoptotic protease activating factor-1 (APAF-1), forming a large multiprotein structure known as the apoptosome. The initiator caspase 9 is recruited into the apoptosome and activates the downstream effector caspases 3. The extrinsic pathway begins outside the cell through the activation of specific proapoptotic receptors on the cell surface by specific molecules known as proapoptotic ligands. Such a ligand binding induces receptor clustering and recruitment of the adaptor protein Fas-associated death domain and the initiator caspases 8 as procaspases, facilitating their autocatalytic processing and release into the cytoplasm where they activate the effector caspases 3, thereby converging on the intrinsic pathway. One of these pathways (or both) may operate in determining death of glial cells in the spinal cord subjected to PM application (dysmetabolic insult). (B) Schematic representation showing the parthanatos pathway mediated by PARP-1 hyperactivation. Following excitotoxicity (kainate and glutamate receptor overactivity), intracellular increase in free Ca2+ activates downstream cascades leading to peroxynitrite formation. This readily induces DNA damage, thereby activating PARP-1 that initiates the synthesis of PAR. PAR interacts with the mitochondrial membrane to change its membrane potential, thus allowing AIF translocation to the nucleus, a process leading cell death. An additional lethal mechanism may originate from excessive PARP-1 activation to deplete the NAD pool and cause severe ATP starvation and cell energy failure with the outcome of cell death.
Paper: Molecular Mechanisms Underlying Cell Death in Spinal Networks in Relation to Locomotor Activity After Acute Injury in vitro. Anujaianthi Kuzhandaivel, et al. Front Cell Neurosci. 2011;5:9. PMC3119860, F4
Pathway figure: Apoptosis or parthanatos cell-death pathways
